ALG5, ALG5, dolichyl-phosphate beta-glucosyltransferase (Homo sapiens)
============================================================

Lipid-related gene in the LIPID MAPS Proteome Database (LMP012355). Gene ID 29880. UniProt Q9Y673.

Synonyms: bA421P11.2;
Map Location: 13q13.3
EC Number: 2.4.1.117
Summary: This gene encodes a member of the glycosyltransferase 2 family. The encoded protein participates in glucosylation of the oligomannose core in N-linked glycosylation of proteins. The addition of glucose residues to the oligomannose core is necessary to ensure substrate recognition, and therefore, effectual transfer of the oligomannose core to the nascent glycoproteins. Multiple transcript variants encoding different isoforms have been found for this gene. [provided by RefSeq, Nov 2008]
Catalytic Activity: UDP-glucose + dolichyl phosphate = UDP + dolichyl beta-D-glucosyl phosphate.
Pathway: Protein modification; protein glycosylation.
Similarity: Belongs to the glycosyltransferase 2 family
Subcellular Location: Endoplasmic reticulum membrane {ECO:0000250}; Single-pass type II membrane protein
Tissue Specificity: Expressed in pancreas, placenta, liver, heart, brain, kidney, skeletal muscle, and lung.
KEGG pathways: Metabolic pathways; N-Glycan biosynthesis; N-glycan precursor biosynthesis
Reactome pathways: Asparagine N-linked glycosylation; Biosynthesis of the N-glycan precursor (dolichol lipid-linked oligosaccharide, LLO) and transfer to a nascent protein; Metabolism of proteins; Post-translational protein modification; Synthesis of dolichyl-phosphate-glucose; Synthesis of substrates in N-glycan biosythesis
GO function: dolichyl-phosphate beta-glucosyltransferase activity (IEA); oligosaccharyl transferase activity (TAS)
GO process: cellular protein metabolic process (TAS); determination of left/right symmetry (IEA); dolichol-linked oligosaccharide biosynthetic process (TAS); post-translational protein modification (TAS); protein N-linked glycosylation via asparagine (TAS); protein glycosylation (TAS)
GO component: endoplasmic reticulum membrane (TAS); integral component of membrane (IEA); membrane (IDA)
Domains: Glycosyltransferase 2-like; Nucleotide-diphospho-sugar transferases